A lipid-related gene of Homo sapiens (LIPID MAPS Proteome Database).

Summary: This gene encodes the multi-pass transmembrane protein protein seipin. This protein localizes to the endoplasmic reticulum and may be important for lipid droplet morphology. Mutations in this gene have been associated with congenital generalized lipodystrophy type 2 or Berardinelli-Seip syndrome, a rare autosomal recessive disease characterized by a near absence of adipose tissue and severe insulin resistance. Alternatively spliced transcript variants encoding different isoforms have been found for this gene. Naturally occurring read-through transcription occurs between this locus and the neighboring locus HNRNPUL2 (heterogeneous nuclear ribonucleoprotein U-like 2).[provided by RefSeq, Mar 2011]
Disease: Congenital generalized lipodystrophy 2 (CGL2) [MIM
Disease: Neuronopathy, distal hereditary motor, 5A (HMN5A) [MIM
Disease: Spastic paraplegia 17, autosomal dominant (SPG17) [MIM
Function: Is a regulator of lipid catabolism essential for adipocyte differentiation. May also be involved in the central regulation of energy homeostasis (By similarity). Necessary for correct lipid storage and lipid droplets maintenance; may play a tissue-autonomous role in controlling lipid storage in adipocytes and in preventing ectopic lipid droplet formation in non-adipose tissues. {ECO
Similarity: Belongs to the seipin family.
Subcellular Location: Endoplasmic reticulum membrane {ECO
Tissue Specificity: Expressed in motor neurons in the spinal cord and cortical neurons in the frontal lobe (at protein level). Highly expressed in brain, testis and adipose tissue. {ECO
GO process: cell death (IEA); fat cell differentiation (ISS); lipid catabolic process (IEA); lipid particle organization (IMP); lipid storage (IMP); negative regulation of lipid catabolic process (ISS)
GO component: integral component of endoplasmic reticulum membrane (IDA)
Domains: Adipose-regulatory protein, Seipin

The entry described above is BSCL2, Berardinelli-Seip congenital lipodystrophy 2 (seipin) (Homo sapiens).